Reaction: CMP + N-acetyl-alpha-neuraminyl-(2->6)-beta-D-galactosyl-(1->4)-beta-D-glucosyl-(1<->1)-ceramide = CMP-N-acetyl-beta-neuraminate + Lactosylceramide
Not balanced or not checked.

The same reaction in each source database:
- KEGG: CMP-N-acetylneuraminate + Lactosylceramide <=> CMP + alpha-N-Acetylneuraminyl-2,6-beta-galactosyl-1,4-beta-D-glucosylceramide

Names: CMP-N-acetylneuraminate:lactosylceramide alpha-2,6-N-acetylneuraminyltransferase; beta-galactoside alpha-(2,6)-sialyltransferase
EC numbers: 2.4.3.1 (beta-galactoside alpha-(2,6)-sialyltransferase)
Source identifiers: KEGG R03489
MetaNetX MNXR192136
